MNXR192470: menaquinone C(8)-methyltransferase

Reaction: S-adenosyl-L-homocysteine (MNXM1102167) + 5'-deoxyadenosine (MNXM1103313) + FMN (MNXM1364147) + 8-methylmenaquinone-6 (MNXM163228) + L-methionine (MNXM738804) = FMNH2 (MNXM1107623) + 2 S-adenosyl-L-methionine (MNXM1363767) + menaquinone-6 (MNXM727389)
Mass and charge balanced.
Compounds:
- S-adenosyl-L-homocysteine (MNXM1102167; chebi:57856), C14H20N6O5S, charge 0, SMILES NC1=NC=NC2=C1N=CN2[C@@H]1O[C@H](CSCC[C@H]([NH3+])C(=O)[O-])[C@@H](O)[C@H]1O
- 5'-deoxyadenosine (MNXM1103313; chebi:17319), C10H13N5O3, charge 0, SMILES C[C@H]1O[C@@H](N2C=NC3=C2N=CN=C3N)[C@H](O)[C@@H]1O
- FMN (MNXM1364147; chebi:17621), C17H21N4O9P, charge 0, SMILES CC1=C(C)C=C2C(=C1)N=C1C(=O)NC(=O)N=C1N2C[C@H](O)[C@H](O)[C@H](O)COP(=O)(O)O
- 8-methylmenaquinone-6 (MNXM163228; chebi:134356), C42H58O2, charge 0, SMILES CC(C)=CCC/C(C)=C/CC/C(C)=C/CC/C(C)=C/CC/C(C)=C/CC/C(C)=C/CC1=C(C)C(=O)C2=C(C)C=CC=C2C1=O
- L-methionine (MNXM738804; chebi:57844), C5H11NO2S, charge 0, SMILES CSCC[C@H]([NH3+])C(=O)[O-]
- FMNH2 (MNXM1107623; chebi:57618), C17H21N4O9P, charge -2, SMILES CC1=C(C)C=C2C(=C1)NC1=C(NC(=O)NC1=O)N2C[C@H](O)[C@H](O)[C@H](O)COP(=O)([O-])[O-]
- S-adenosyl-L-methionine (MNXM1363767; chebi:59789), C15H23N6O5S, charge 1, SMILES C[S+](CC[C@H]([NH3+])C(=O)[O-])C[C@H]1O[C@@H](N2C=NC3=C2N=CN=C3N)[C@H](O)[C@@H]1O
- menaquinone-6 (MNXM727389; metacycM:CPD-9724), C41H56O2, charge 0, SMILES CC(C)=CCC/C(C)=C/CC/C(C)=C/CC/C(C)=C/CC/C(C)=C/CC/C(C)=C/CC1=C(C)C(=O)C2=C(C=CC=C2)C1=O
EC numbers: 2.1.1.350 (menaquinone C(8)-methyltransferase)

The same reaction in each source database:
- MetaCyc RXN-18516: 2 S-adenosyl-L-methionine + menaquinone-6 + a reduced flavodoxin => 8-methylmenaquinone-6 + S-adenosyl-L-homocysteine + L-methionine + 5'-deoxyadenosine + an oxidized flavodoxin + 2 H+
